Organism: Methylobacterium sp. (strain 4-46)

Sub-pathway: UMP from orotate
Step 1 of 2: Orotate phosphoribosyltransferase, gene pyrE (M446_0032), UniProt B0UN77, EC 2.4.2.10
  orotidine 5'-phosphate + diphosphate = orotate + 5-phospho-alpha-D-ribose 1-diphosphate [RHEA:10380]
  Cofactors: Mg(2+)
  Evidence for the pathway: by sequence model
Step 2 of 2: Orotidine 5'-phosphate decarboxylase, gene pyrF (M446_2629), UniProt B0UL68, EC 4.1.1.23
  orotidine 5'-phosphate + H(+) = UMP + CO2 [RHEA:11596]
  Function: Catalyzes the decarboxylation of orotidine 5'-monophosphate (OMP) to uridine 5'-monophosphate (UMP).
  Evidence for the pathway: by sequence model

Pathway: UMP biosynthesis via de novo pathway (pyrimidine metabolism) in Methylobacterium sp. (strain 4-46).
